RHEA:19501: guanidinopropionase

Enzyme classification: EC 3.5.3.17, guanidinopropionase; EC 3.5.3.7, guanidinobutyrase
Equation: 4-guanidinobutanoate + H2O = urea + 4-aminobutanoate
Left side:
- 4-guanidinobutanoate [4-guanidinobutanoic acid zwitterion]: CHEBI:57486; formula C5H11N3O2, charge 0; SMILES NC(=[NH2+])NCCCC(=O)[O-]
- H2O [water]: CHEBI:15377; formula H2O, charge 0; SMILES O
Right side:
- urea: CHEBI:16199; formula CH4N2O, charge 0; SMILES NC(N)=O
- 4-aminobutanoate [γ-aminobutyric acid zwitterion]: CHEBI:59888; formula C4H9NO2, charge 0; SMILES [NH3+]CCCC(=O)[O-]
Reaction SMILES (left to right): NC(=[NH2+])NCCCC(=O)[O-].[H]O[H]>>NC(N)=O.[NH3+]CCCC(=O)[O-]
Status: approved, chemically balanced.
Gene Ontology function: GO:0047971 guanidinobutyrase activity
Cross-references: MetaCyc GUANIDINOBUTYRASE-RXN; KEGG R01990

Enzymes curated in Swiss-Prot (6 proteins, 6 organisms):
- Arthrobacter sp. (strain KUJ 8602): gbh, Guanidinobutyrase (Q8KZT5; experimental; PMID:12761196)
- Homo sapiens (Human): AGMAT, Guanidino acid hydrolase, mitochondrial (Q9BSE5; physiological direction left-to-right; experimental; PMID:36543883)
- Kluyveromyces lactis (strain ATCC 8585 / CBS 2359 / DSM 70799 / NBRC 1267 / NRRL Y-1140 / WM37) (Yeast) (Candida sphaerica): GBU1, Guanidinobutyrase (Q6CIB4; experimental; PMID:24912400)
- Pseudomonas aeruginosa (strain ATCC 15692 / DSM 22644 / CIP 104116 / JCM 14847 / LMG 12228 / 1C / PRS 101 / PAO1): gbuA, Guanidinobutyrase (Q9I3S3; experimental; PMID:12029055, PMID:21600989)
- Mus musculus (Mouse): Agmat, Guanidino acid hydrolase, mitochondrial (A2AS89; physiological direction left-to-right; by similarity)
- Rattus norvegicus (Rat): Agmat, Guanidino acid hydrolase, mitochondrial (Q0D2L3; physiological direction left-to-right; by similarity)

Literature: PMID:36543883, PMID:24912400, PMID:12029055, PMID:21600989
